Reaction: octyl 2-acetamido-2-deoxy-alpha-D-glucopyranoside (MNXM1107589) [side 1] = octyl 2-acetamido-2-deoxy-alpha-D-glucopyranoside (MNXM1107589) [side 2]
Mass and charge balanced. Transport between compartments.
Compounds:
- octyl 2-acetamido-2-deoxy-alpha-D-glucopyranoside (MNXM1107589; metacycM:CPD0-1052), C16H31NO6, charge 0, SMILES CCCCCCCCO[C@H]1O[C@H](CO)[C@@H](O)[C@H](O)[C@H]1NC(C)=O

The same reaction in each source database:
- ModelSEED: GlcNAcp-alpha-octyl [outside] = GlcNAcp-alpha-octyl [inside]

Names: TRANS-RXNAVI-26433.ce.brachyexp.CPD0-1052_CPD0-1052

Source identifiers: ModelSEED rxn29452
MetaNetX MNXR178784
